Neuropeptide S
KEGG compound C16036

Properties
  Sequence: Ser Phe Arg Asn Gly Val Gly Thr Gly Met Lys Lys Thr Ser Phe Gln Arg Ala Lys Ser
  Type: Peptide
  Organism: Homo sapiens

Classification
  Bioactive peptides > Neuropeptides > Feeding-related peptide

Cross-references
  PubChem: 47205346
  NIKKAJI: J2.796.840F
